ISL1 (ISL LIM homeobox 1)
Signalling relations curated in SPIKE. Organism: Homo sapiens.

- Interacts with: FXR2 (IP) [PMID 16713569]; LHX3 [PMID 9452425]; LMO2 (IP) [PMID 16189514]; LMX1A [PMID 9452425]